Ligand: bantag-1
Type: synthetic organic

Targets:
1. BB1 receptor [NMBR] (antagonist; pIC50 5.0-5.5; human; PMID 20096642, 23892571)
2. BB2 receptor [GRPR] (antagonist; pIC50 5.0-5.4; human; PMID 20096642, 23892571)
3. BB3 receptor [Brs3] (antagonist; pIC50 8.1; mouse; PMID 20096642)
4. BB3 receptor [Brs3] (antagonist; pIC50 8.8; rat; PMID 20096642)
5. BB3 receptor [BRS3] (antagonist, selective; pIC50 8.6-8.7; human; PMID 20096642, 23892571, 30971479)